Relations of Homo sapiens KIAA1143 in Comparative Toxicogenomics Database, through Pathway Commons
Pathway Commons computed the links between genes from records about chemicals. Many just mean that two genes share a chemical or a treatment in the cited papers.

KIAA1143 has its expression controlled by INS [PMID 28628672].
KIAA1143 is affected by 3-isobutyl-1-methyl-7H-xanthine [PMID 28628672]; 4,4'-sulfonyldiphenol [PMID 28628672]; FR900359 [PMID 37730182]; Lactic Acid [PMID 30851411]; N(alpha)-methyl-L-tryptophan [PMID 31054353]; all-trans-retinoic acid [PMID 33167477]; aristolochic acid A [PMID 33212167]; bisphenol A [PMID 31601247]; bisphenol F [PMID 28628672]; caffeine [PMID 35688186]; coumarin [PMID 35688186]; dexamethasone [PMID 28628672]; indometacin [PMID 28628672]; methylmercury chloride [PMID 28001369]; paracetamol [PMID 21420995]; uranium atom [PMID 15672453]; valproic acid [PMID 29154799].